SahR regulon
Desulfomicrobium baculatum DSM 4028, RegPrecise 3

Biological process: Methionine metabolism
Effector: S-adenosylhomocysteine
Regulator family: ArsR
Regulator locus tag: Dbac_2305
Regulog: SahR - Desulfovibrionales
Regulator type: Transcription factor
Regulation mode: repressor
Size: 3 genes in 1 operons
Method: comparative genomics reconstruction; positions are relative to the first gene's start codon

Regulated operons:
Operon sahR-ahcY-metK
  Site: ATATCAGGATATCTTGATAT at -45 (score 6.7)
  sahR (Dbac_2305): Predicted regulator of methionine metabolism, ArsR family
  ahcY (Dbac_2304): Adenosylhomocysteinase (EC 3.3.1.1)
  metK (Dbac_2303): S-adenosylmethionine synthetase (EC 2.5.1.6)
